Curated chemical-gene interactions, Comparative Toxicogenomics Database
Organism: Homo sapiens

The compound results in increased activity of protein:
- SERPIND1 (PMID 11958811)

Interactions in context:
- the compound promotes the reaction [SERPIND1 protein results in increased degradation of F2 protein] (PMID 11958811)
- the compound inhibits the reaction [15-Hydroxy-11 alpha,9 alpha-(epoxymethano)prosta-5,13-dienoic Acid binds to and results in increased activity of TBXA2R protein] (PMID 15792681)

Compound: quercetin 3-acetyl-7,3',4'-trisulfate (MeSH C503992)
